Pathway: chorismate biosynthesis
Organism: Penicillium rubens (strain ATCC 28089 / DSM 1075 / NRRL 1951 / Wisconsin 54-1255) (Penicillium chrysogenum)

Class: Metabolic intermediate biosynthesis

Sub-pathway: chorismate from D-erythrose 4-phosphate and phosphoenolpyruvate
Step 2 of 7: Pentafunctional AROM polypeptide, gene aroM, UniProt B6HAA7, EC 4.2.3.4, 2.5.1.19, 2.7.1.71, 4.2.1.10, 1.1.1.25
  7-phospho-2-dehydro-3-deoxy-D-arabino-heptonate = 3-dehydroquinate + phosphate [RHEA:21968]
  3-dehydroquinate = 3-dehydroshikimate + H2O [RHEA:21096]
  shikimate + NADP(+) = 3-dehydroshikimate + NADPH + H(+) [RHEA:17737]
  shikimate + ATP = 3-phosphoshikimate + ADP + H(+) [RHEA:13121]
  3-phosphoshikimate + phosphoenolpyruvate = 5-O-(1-carboxyvinyl)-3-phosphoshikimate + phosphate [RHEA:21256]
  Cofactors: Zn(2+)
  Location: Cytoplasm
  Evidence for the pathway: by sequence model
Step 3 of 7: Pentafunctional AROM polypeptide, gene aroM, UniProt B6HAA7, EC 4.2.3.4, 2.5.1.19, 2.7.1.71, 4.2.1.10, 1.1.1.25
  7-phospho-2-dehydro-3-deoxy-D-arabino-heptonate = 3-dehydroquinate + phosphate [RHEA:21968]
  3-dehydroquinate = 3-dehydroshikimate + H2O [RHEA:21096]
  shikimate + NADP(+) = 3-dehydroshikimate + NADPH + H(+) [RHEA:17737]
  shikimate + ATP = 3-phosphoshikimate + ADP + H(+) [RHEA:13121]
  3-phosphoshikimate + phosphoenolpyruvate = 5-O-(1-carboxyvinyl)-3-phosphoshikimate + phosphate [RHEA:21256]
  Cofactors: Zn(2+)
  Location: Cytoplasm
  Function: The AROM polypeptide catalyzes 5 consecutive enzymatic reactions in prechorismate polyaromatic amino acid biosynthesis.
  Evidence for the pathway: by sequence model
Step 4 of 7: Pentafunctional AROM polypeptide, gene aroM, UniProt B6HAA7, EC 4.2.3.4, 2.5.1.19, 2.7.1.71, 4.2.1.10, 1.1.1.25
  7-phospho-2-dehydro-3-deoxy-D-arabino-heptonate = 3-dehydroquinate + phosphate [RHEA:21968]
  3-dehydroquinate = 3-dehydroshikimate + H2O [RHEA:21096]
  shikimate + NADP(+) = 3-dehydroshikimate + NADPH + H(+) [RHEA:17737]
  shikimate + ATP = 3-phosphoshikimate + ADP + H(+) [RHEA:13121]
  3-phosphoshikimate + phosphoenolpyruvate = 5-O-(1-carboxyvinyl)-3-phosphoshikimate + phosphate [RHEA:21256]
  Cofactors: Zn(2+)
  Location: Cytoplasm
  Evidence for the pathway: by sequence model
Step 5 of 7: Pentafunctional AROM polypeptide, gene aroM, UniProt B6HAA7, EC 4.2.3.4, 2.5.1.19, 2.7.1.71, 4.2.1.10, 1.1.1.25
  7-phospho-2-dehydro-3-deoxy-D-arabino-heptonate = 3-dehydroquinate + phosphate [RHEA:21968]
  3-dehydroquinate = 3-dehydroshikimate + H2O [RHEA:21096]
  shikimate + NADP(+) = 3-dehydroshikimate + NADPH + H(+) [RHEA:17737]
  shikimate + ATP = 3-phosphoshikimate + ADP + H(+) [RHEA:13121]
  3-phosphoshikimate + phosphoenolpyruvate = 5-O-(1-carboxyvinyl)-3-phosphoshikimate + phosphate [RHEA:21256]
  Cofactors: Zn(2+)
  Location: Cytoplasm
  Evidence for the pathway: by sequence model
Step 6 of 7: Pentafunctional AROM polypeptide, gene aroM, UniProt B6HAA7, EC 4.2.3.4, 2.5.1.19, 2.7.1.71, 4.2.1.10, 1.1.1.25
  7-phospho-2-dehydro-3-deoxy-D-arabino-heptonate = 3-dehydroquinate + phosphate [RHEA:21968]
  3-dehydroquinate = 3-dehydroshikimate + H2O [RHEA:21096]
  shikimate + NADP(+) = 3-dehydroshikimate + NADPH + H(+) [RHEA:17737]
  shikimate + ATP = 3-phosphoshikimate + ADP + H(+) [RHEA:13121]
  3-phosphoshikimate + phosphoenolpyruvate = 5-O-(1-carboxyvinyl)-3-phosphoshikimate + phosphate [RHEA:21256]
  Cofactors: Zn(2+)
  Location: Cytoplasm
  Evidence for the pathway: by sequence model
